resveratrol biosynthesis (MetaCyc pathway)

4 reactions in ModelSEED biochemistry, ordered through shared intermediates.

1. 3 H+ + 3 Malonyl-CoA + 4-Coumaroyl-CoA => 4 CoA + 4 CO2 + Resveratrol
  Malonyl-CoA:4-coumaroyl-CoA malonyltransferase (cyclizing), rxn01180; EC 2.3.1.95
2. H+ + 2 Malonyl-CoA + 4-Coumaroyl-CoA => 3 CoA + 2 CO2 + Bis-noryangonin
  RXN-7575.c, rxn24315; EC 2.3.1.-
3. H2O + 2 H+ + 3 Malonyl-CoA + 4-Coumaroyl-CoA <=> 4 CoA + 3 CO2 + p-coumaroyltriacetate
  RXN-7577.c, rxn24316; EC 2.3.1.-
4. H2O + p-Coumaroyltriacetic acid lactone => H+ + p-coumaroyltriacetate
  RXN-7578.c, rxn24317

Classes: Stilbene Phytoalexin Biosynthesis; Stilbene Biosynthesis; Phytoalexin Biosynthesis; Phenylpropanoid Derivative Biosynthesis; Secondary Metabolite Biosynthesis